(3Z)-Dodecenoyl-CoA (cpd01887) in ModelSEED biochemistry

formula C33H52N7O17P3S, charge -4, mass 944.0; SMILES CCCCCCCC/C=C\CC(=O)SCCNC(=O)CCNC(=O)[C@H](O)C(C)(C)COP(=O)([O-])OP(=O)([O-])OC[C@H]1O[C@@H](n2cnc3c(N)ncnc32)[C@H](O)[C@@H]1OP(=O)([O-])[O-]; InChIKey XEMIVMKTVGRFTD-REDSNERGSA-J

Synonyms: (3Z)-Dodec-3-enoyl-CoA; (3Z)-dodec-3-enoyl-CoA; 12:1 cis-3; 12:1(n-9); 3'-phosphonatoadenosine 5'-{3-[(3R)-4-({3-[(2-{[(3Z)-dodec-3-enoyl]sulfanyl}ethyl)amino]-3-oxopropyl}amino)-3-hydroxy-2,2-dimethyl-4-oxobutyl] diphosphate}; 3-cis-dodecenoyl-CoA; 3-cis-Dodecenoyl coenzyme A; 3-cis-Dodecenoyl-CoA

KEGG C02944; MetaCyc CPD-7221; ChEBI 58543

Formed in:
- CoA + cis-3-oxotetradec-4-enoyl-coa <=> Acetyl-CoA + (3Z)-Dodecenoyl-CoA (rxn12269)
- H2O + O2 + CoA + 2-trans,5-cis-tetradecadienoyl-CoA => Acetyl-CoA + H2O2 + (3Z)-Dodecenoyl-CoA (rxn41018)
Consumed in:
- (3Z)-Dodecenoyl-CoA <=> (2E)-Dodecenoyl-CoA (rxn02869, EC 5.3.3.8)
- Acetyl-CoA + (3Z)-Dodecenoyl-CoA <=> CoA + 3-keto-5-cis-tetradecenoyl-CoA (rxn44968)